A compound

Properties:
  Formula: C10H14O
  Exact mass: 150.1045
  Mol weight: 150.22

Reactions:
  (-)-trans-Carveol + NADP+ <=> this compound + NADPH + H+ (R03114, EC 1.1.1.243)
  this compound + Reduced acceptor <=> (1R,4R)-Dihydrocarvone + Acceptor (R06373, EC 1.3.99.25)
  (4R,6R)-cis-Carveol <=> this compound (R06374)

Pathways:
  Monoterpenoid biosynthesis (map00902)
  Limonene and pinene degradation (map00903)
  Microbial metabolism in diverse environments (map01120)

Classification:
  Lipids > PR  Prenol lipids > PR01 Isoprenoids > PR0102 C10 isoprenoids (monoterpenes) > PR010209 Menthane monoterpenoids
  Phytochemical compounds > Terpenoids > Monoterpenoids (C10) > Cyclic monoterpenes
  Secondary metabolites in pathway maps [br08011.html] > Biosynthetic pathways and modules of secondary metabolites

Name of this compound: (-)-Carvone
KEGG compound C01767
Also called: (4R)-Carvone

Cross-references:
  CAS: 6485-40-1
  PubChem: 4900
  ChEBI: 15400
  LIPIDMAPS: LMPR0102090007
  KNApSAcK: C00000807
  PDB-CCD: 07V[PDBj]
  J-GLOBAL: J15.688D
